Pathway figure: The synthetic metabolic pathway for the production of maleate in E
Paper: Engineering a synthetic pathway for maleate in Escherichia coli. Shuhei Noda, et al. Nat Commun. 2017;8:1153. PMC5658364, Fig. 1
Possible Homo sapiens genes, matched automatically to the figure's text: WDTC1, MAP4K3, PAEP, PTPN5, GALP

Caption: The synthetic metabolic pathway for the production of maleate in E. coli. AcCoA acetyl coenzyme A, Cho chorismate, DAHP 3-deoxy-D-heptulosonate-7-phosphate, E4P erythrose-4-phosphate, G6P glucose-6-phosphate, 3HBA 3-hydroxybenzoate, (Iso)Cho isochorismate, Mal malate, NADP+ oxidised NADP, Oxa oxaloacetate, PEP phosphoenolpyruvate, Phe L-phenylalanine, Pyr pyruvate
